MNXR191026: Fatty-acid--CoA ligase

Reaction: (5Z,8Z,11Z,14Z)-eicosatetraenoyl-CoA (MNXM1104493) + diphosphate (MNXM11) + AMP (MNXM728294) = (5Z,8Z,11Z,14Z)-eicosatetraenoate (MNXM1107770) + ATP (MNXM3) + CoA (MNXM727276)
Mass and charge balanced.
Compounds:
- (5Z,8Z,11Z,14Z)-eicosatetraenoyl-CoA (MNXM1104493; chebi:57368), C41H62N7O17P3S, charge -4, SMILES CCCCC/C=C\C/C=C\C/C=C\C/C=C\CCCC(=O)SCCNC(=O)CCNC(=O)[C@H](O)C(C)(C)COP(=O)([O-])OP(=O)([O-])OC[C@H]1O[C@@H](N2C=NC3=C2N=CN=C3N)[C@H](O)[C@@H]1OP(=O)([O-])[O-]
- diphosphate (MNXM11; chebi:33019), HO7P2, charge -3, SMILES [H]OP(=O)([O-])OP(=O)([O-])[O-]
- AMP (MNXM728294; chebi:456215), C10H12N5O7P, charge -2, SMILES NC1=NC=NC2=C1N=CN2[C@@H]1O[C@H](COP(=O)([O-])[O-])[C@@H](O)[C@H]1O
- (5Z,8Z,11Z,14Z)-eicosatetraenoate (MNXM1107770; chebi:32395), C20H31O2, charge -1, SMILES CCCCC/C=C\C/C=C\C/C=C\C/C=C\CCCC(=O)[O-]
- ATP (MNXM3; chebi:30616), C10H12N5O13P3, charge -4, SMILES NC1=NC=NC2=C1N=CN2[C@@H]1O[C@H](COP(=O)([O-])OP(=O)([O-])OP(=O)([O-])[O-])[C@@H](O)[C@H]1O
- CoA (MNXM727276; chebi:57287), C21H32N7O16P3S, charge -4, SMILES CC(C)(COP(=O)([O-])OP(=O)([O-])OC[C@H]1O[C@@H](N2C=NC3=C2N=CN=C3N)[C@H](O)[C@@H]1OP(=O)([O-])[O-])[C@@H](O)C(=O)NCCC(=O)NCCS
EC numbers: 6.2.1.15 (arachidonate--CoA ligase); 6.2.1.3 (long-chain-fatty-acid--CoA ligase)

The same reaction in each source database:
- BiGG FACOAL204 (Fatty-acid--CoA ligase): AMP C10H12N5O7P + Diphosphate + C20:4-CoA = ATP C10H12N5O13P3 + Coenzyme A + Arachidonic acid
- BiGG FACOAL_C204_x (Long chain acyl-CoA synthetase (20:4(5Z,8Z,11Z,14Z))): AMP C10H12N5O7P + Diphosphate + C20:4-CoA = ATP C10H12N5O13P3 + Coenzyme A + Arachidonic acid
- BiGG r1262 (EC:6.2.1.3): AMP C10H12N5O7P + Diphosphate + C20:4-CoA = Coenzyme A + Arachidonic acid + ATP C10H12N5O13P3
- KEGG R01598 (arachidonate:CoA ligase (AMP-forming)): ATP + Arachidonate + CoA <=> AMP + Diphosphate + Arachidonyl-CoA
- MetaCyc ARACHIDONATE--COA-LIGASE-RXN: arachidonate + coenzyme A + ATP => arachidonoyl-CoA + diphosphate + AMP
- Rhea 19713: (5Z,8Z,11Z,14Z)-eicosatetraenoate + ATP + CoA = (5Z,8Z,11Z,14Z)-eicosatetraenoyl-CoA + AMP + diphosphate
- ModelSEED rxn01168 (Arachidonate:CoA ligase (AMP-forming); Arachidonate--CoA ligase; R01598; arachidonate-CoA ligase; arachidonate:CoA ligase (AMP-forming); arachidonoyl-CoA synthetase): ATP + CoA + Arachidonate = PPi + AMP + H+ + Arachidonyl-CoA
- ModelSEED rxn33826 (Arachidonate--CoA ligase; Arachidonate:CoA ligase (AMP-forming); arachidonate-CoA ligase; arachidonate:CoA ligase (AMP-forming); arachidonoyl-CoA synthetase; rxn179_p): ATP + CoA + Arachidonate = PPi + AMP + H+ + Arachidonyl-CoA
- VMH FACOAL204: ATP + Coenzyme A + arachidonate => AMP + Diphosphate + arachidonoyl-CoA(4-)
- VMH r1262: arachidonate + ATP + Coenzyme A => AMP + Diphosphate + arachidonoyl-CoA(4-)
